SIN3B (SIN3 homolog B, transcription regulator (yeast))
Signalling relations curated in SPIKE. Organism: Homo sapiens.

- Member of: p130*/E2F4/DP2*/_br_Sin3B/HDAC1/SUV39H1 (complex)
- Interacts with: HCFC1 (Y2H) [PMID 17145710]; MAD1L1 (IP) [PMID 16713569]; ZBTB16 [PMID 9627120]; HDAC2 (Y2H) [PMID 17145710]; RFX5 (Y2H) [PMID 17145710]